Curated chemical-gene interactions, Comparative Toxicogenomics Database
Organism: Rattus norvegicus

The compound results in increased expression of protein:
- Ache, Bax, Casp3, Il1b (PMID 33906504)
- Cd68, Gfap (PMID 16950524)
- Il6, Tnf (PMID 31348919)
- Stat3 (PMID 32481507)

The compound results in decreased expression of protein:
- Bcl2, Mbp (PMID 33906504)
- Il10 (PMID 31348919)

The compound results in increased expression of mRNA:
- Snca, Th (PMID 32481507)
- Casp3 (PMID 26048086)

The compound results in decreased expression of mRNA:
- Bcl2 (PMID 26048086)

The compound results in decreased activity of protein:
- Cat (PMID 26048086)

Interactions in context:
- purmorphamine inhibits the reaction [the compound results in increased expression of ACHE protein] (PMID 33906504)
- purmorphamine inhibits the reaction [the compound results in increased expression of BAX protein] (PMID 33906504)
- Bee Venoms inhibits the reaction [the compound results in decreased expression of BCL2 mRNA] (PMID 26048086)
- purmorphamine inhibits the reaction [the compound results in decreased expression of BCL2 protein] (PMID 33906504)
- Bee Venoms inhibits the reaction [the compound results in increased expression of CASP3 mRNA] (PMID 26048086)
- purmorphamine inhibits the reaction [the compound results in increased expression of CASP3 protein] (PMID 33906504)
- Bee Venoms inhibits the reaction [the compound results in decreased activity of CAT protein] (PMID 26048086)
- Pioglitazone inhibits the reaction [the compound results in decreased expression of IL10 protein] (PMID 31348919)
- purmorphamine inhibits the reaction [the compound results in increased expression of IL1B protein] (PMID 33906504)
- Pioglitazone inhibits the reaction [the compound results in increased expression of IL6 protein] (PMID 31348919)
- purmorphamine inhibits the reaction [the compound results in decreased expression of MBP protein] (PMID 33906504)
- the compound inhibits the reaction [SLC16A1 protein results in increased transport of Benzoic Acid] (PMID 10714609)
- SLC16A1 protein results in increased import of the compound (PMID 10579682)
- fasudil inhibits the reaction [the compound results in increased expression of SNCA mRNA] (PMID 32481507)
- [[the compound co-treated with fasudil] affects the susceptibility to Rotenone] which results in increased expression of TH mRNA (PMID 32481507)
- Pioglitazone inhibits the reaction [the compound results in increased expression of TNF protein] (PMID 31348919)
- purmorphamine inhibits the reaction [the compound results in increased expression of TNF protein] (PMID 33906504)

Effects on cell and tissue processes:
- [Vorinostat affects carboxylic acid metabolic process] which affects the abundance of the compound, in Serum (PMID 28084089)
- Bee Venoms inhibits the reaction [the compound results in increased cell death], in Brain, Neurons (PMID 26048086)
- the compound results in increased cell death, in Brain, Neurons (PMID 26048086)
- Bee Venoms inhibits the reaction [the compound results in increased cellular response to DNA damage stimulus], in Brain (PMID 26048086)
- the compound results in increased cellular response to DNA damage stimulus, in Brain (PMID 26048086)
- [hydroxycobalamin(c-lactam) co-treated with the compound] results in increased coenzyme A biosynthetic process, in Liver, Hepatocytes, Cells, Cultured (PMID 8229294)
- the compound results in increased detection of oxidative stress, in Brain (PMID 33906504)
- [the compound results in increased detection of oxidative stress] which results in decreased abundance of Glutathione, in Brain (PMID 33906504)
- [the compound results in increased detection of oxidative stress] which results in decreased superoxide dismutase activity, in Brain (PMID 33906504)
- [the compound results in increased detection of oxidative stress] which results in increased abundance of Malondialdehyde, in Brain (PMID 33906504)
- [the compound results in increased detection of oxidative stress] which results in increased abundance of Nitrites, in Brain (PMID 33906504)
- [the compound results in increased detection of oxidative stress] which results in increased expression of ACHE protein, in Brain (PMID 33906504)
- purmorphamine inhibits the reaction [[the compound results in increased detection of oxidative stress] which results in decreased abundance of Glutathione], in Brain (PMID 33906504)
- purmorphamine inhibits the reaction [[the compound results in increased detection of oxidative stress] which results in decreased superoxide dismutase activity], in Brain (PMID 33906504)
- purmorphamine inhibits the reaction [[the compound results in increased detection of oxidative stress] which results in increased abundance of Malondialdehyde], in Brain (PMID 33906504)
- purmorphamine inhibits the reaction [[the compound results in increased detection of oxidative stress] which results in increased abundance of Nitrites], in Brain (PMID 33906504)
- purmorphamine inhibits the reaction [[the compound results in increased detection of oxidative stress] which results in increased expression of ACHE protein], in Brain (PMID 33906504)
- Pioglitazone inhibits the reaction [the compound results in decreased exploration behavior] (PMID 31348919)
- the compound results in decreased exploration behavior (PMID 31348919)
- Bee Venoms inhibits the reaction [the compound results in decreased glutathione biosynthetic process], in Brain (PMID 26048086)
- the compound results in decreased glutathione biosynthetic process, in Brain (PMID 26048086)
- Pioglitazone inhibits the reaction [the compound results in increased glutathione metabolic process], in Cerebellum (PMID 31348919)
- Pioglitazone inhibits the reaction [the compound results in increased glutathione metabolic process], in Brain Stem (PMID 31348919)
- Pioglitazone inhibits the reaction [the compound results in increased glutathione metabolic process], in Prefrontal Cortex (PMID 31348919)
- Pioglitazone inhibits the reaction [[the compound results in increased glutathione metabolic process] which results in decreased abundance of Glutathione], in Cerebellum (PMID 31348919)
- Pioglitazone inhibits the reaction [[the compound results in increased glutathione metabolic process] which results in decreased abundance of Glutathione], in Brain Stem (PMID 31348919)
- Pioglitazone inhibits the reaction [[the compound results in increased glutathione metabolic process] which results in decreased abundance of Glutathione], in Prefrontal Cortex (PMID 31348919)
- the compound results in increased glutathione metabolic process, in Cerebellum (PMID 31348919)
- the compound results in increased glutathione metabolic process, in Brain Stem (PMID 31348919)
- the compound results in increased glutathione metabolic process, in Prefrontal Cortex (PMID 31348919)
- [the compound results in increased glutathione metabolic process] which results in decreased abundance of Glutathione, in Cerebellum (PMID 31348919)
- [the compound results in increased glutathione metabolic process] which results in decreased abundance of Glutathione, in Brain Stem (PMID 31348919)
- [the compound results in increased glutathione metabolic process] which results in decreased abundance of Glutathione, in Prefrontal Cortex (PMID 31348919)
- the compound affects learning (PMID 33906504)
- purmorphamine inhibits the reaction [the compound affects learning] (PMID 33906504)
- Bee Venoms inhibits the reaction [the compound results in increased lipid catabolic process], in Brain (PMID 26048086)
- the compound results in increased lipid catabolic process, in Brain (PMID 26048086)
- Pioglitazone inhibits the reaction [the compound results in increased lipid oxidation], in Cerebellum (PMID 31348919)
- Pioglitazone inhibits the reaction [the compound results in increased lipid oxidation], in Brain Stem (PMID 31348919)
- Pioglitazone inhibits the reaction [the compound results in increased lipid oxidation], in Prefrontal Cortex (PMID 31348919)
- Pioglitazone inhibits the reaction [[the compound results in increased lipid oxidation] which results in increased abundance of Thiobarbituric Acid Reactive Substances], in Cerebellum (PMID 31348919)
- Pioglitazone inhibits the reaction [[the compound results in increased lipid oxidation] which results in increased abundance of Thiobarbituric Acid Reactive Substances], in Brain Stem (PMID 31348919)
- Pioglitazone inhibits the reaction [[the compound results in increased lipid oxidation] which results in increased abundance of Thiobarbituric Acid Reactive Substances], in Prefrontal Cortex (PMID 31348919)
- the compound results in increased lipid oxidation, in Cerebellum (PMID 31348919)
- the compound results in increased lipid oxidation, in Brain Stem (PMID 31348919)
- the compound results in increased lipid oxidation, in Prefrontal Cortex (PMID 31348919)
- [the compound results in increased lipid oxidation] which results in increased abundance of Thiobarbituric Acid Reactive Substances, in Cerebellum (PMID 31348919)
- [the compound results in increased lipid oxidation] which results in increased abundance of Thiobarbituric Acid Reactive Substances, in Brain Stem (PMID 31348919)
- [the compound results in increased lipid oxidation] which results in increased abundance of Thiobarbituric Acid Reactive Substances, in Prefrontal Cortex (PMID 31348919)
- the compound results in decreased locomotion involved in locomotory behavior (PMID 33906504)
- purmorphamine inhibits the reaction [the compound results in decreased locomotion involved in locomotory behavior] (PMID 33906504)
- the compound affects memory (PMID 33906504)
- purmorphamine inhibits the reaction [the compound affects memory] (PMID 33906504)
- the compound affects mitochondrial coenzyme A transmembrane transport, in Liver, Mitochondria, Liver (PMID 1432250)
- the compound results in decreased myelination, in Brain (PMID 33906504)
- purmorphamine inhibits the reaction [the compound results in decreased myelination], in Brain (PMID 33906504)
- [the compound results in decreased susceptibility to Rotenone] which results in increased negative regulation of neuron death, in Mesencephalon, Dopaminergic Neurons, Cells, Cultured (PMID 32481507)
- the compound affects neurotransmitter metabolic process, in Brain (PMID 33906504)
- [the compound affects neurotransmitter metabolic process] which results in decreased abundance of Acetylcholine, in Brain (PMID 33906504)
- [the compound affects neurotransmitter metabolic process] which results in decreased abundance of Dopamine, in Brain (PMID 33906504)
- [the compound affects neurotransmitter metabolic process] which results in decreased abundance of Serotonin, in Brain (PMID 33906504)
- [the compound affects neurotransmitter metabolic process] which results in increased abundance of Glutamic Acid, in Brain (PMID 33906504)
- purmorphamine inhibits the reaction [[the compound affects neurotransmitter metabolic process] which results in decreased abundance of Acetylcholine], in Brain (PMID 33906504)
- purmorphamine inhibits the reaction [[the compound affects neurotransmitter metabolic process] which results in decreased abundance of Dopamine], in Brain (PMID 33906504)
- purmorphamine inhibits the reaction [[the compound affects neurotransmitter metabolic process] which results in decreased abundance of Serotonin], in Brain (PMID 33906504)
- purmorphamine inhibits the reaction [[the compound affects neurotransmitter metabolic process] which results in increased abundance of Glutamic Acid], in Brain (PMID 33906504)
- Pioglitazone inhibits the reaction [the compound results in increased positive regulation of locomotion involved in locomotory behavior] (PMID 31348919)
- the compound results in increased positive regulation of locomotion involved in locomotory behavior (PMID 31348919)
- Bee Venoms inhibits the reaction [the compound results in increased protein oxidation], in Brain (PMID 26048086)
- the compound results in increased protein oxidation, in Brain (PMID 26048086)
- [hydroxycobalamin(c-lactam) co-treated with the compound] affects respiratory electron transport chain, in Kidney Tubules, Proximal, Cells (PMID 19816787)
- Pioglitazone inhibits the reaction [the compound results in decreased social behavior] (PMID 31348919)
- the compound results in decreased social behavior (PMID 31348919)
- Bee Venoms inhibits the reaction [the compound results in decreased superoxide dismutase activity], in Brain (PMID 26048086)
- the compound results in decreased superoxide dismutase activity, in Brain (PMID 26048086, 33906504)
- purmorphamine inhibits the reaction [the compound results in decreased superoxide dismutase activity], in Brain (PMID 33906504)

Compound: propionic acid (MeSH C029658)
